MNXR108085: 4-chlorophenylacetate,NADH:oxygen oxidoreductase (3,4-hydroxylating, dechlorinating)

Reaction: NADH (MNXM10) + 4-chlorophenylacetate (MNXM1801) + O2 (MNXM735438) = 3,4-dihydroxyphenylacetate (MNXM645) + chloride (MNXM735978) + NAD(+) (MNXM8)
Mass and charge balanced.
Compounds:
- NADH (MNXM10; chebi:57945), C21H27N7O14P2, charge -2, SMILES NC(=O)C1=CN([C@@H]2O[C@H](COP(=O)([O-])OP(=O)([O-])OC[C@H]3O[C@@H](N4C=NC5=C4N=CN=C5N)[C@H](O)[C@@H]3O)[C@@H](O)[C@H]2O)C=CC1
- 4-chlorophenylacetate (MNXM1801; chebi:16237), C8H6ClO2, charge -1, SMILES O=C([O-])CC1=CC=C(Cl)C=C1
- O2 (MNXM735438; chebi:15379), O2, charge 0, SMILES O=O
- 3,4-dihydroxyphenylacetate (MNXM645; chebi:17612), C8H7O4, charge -1, SMILES O=C([O-])CC1=CC=C(O)C(O)=C1
- chloride (MNXM735978; chebi:17996), Cl, charge -1, SMILES [Cl-]
- NAD(+) (MNXM8; chebi:57540), C21H26N7O14P2, charge -1, SMILES NC(=O)C1=CC=C[N+]([C@@H]2O[C@H](COP(=O)([O-])OP(=O)([O-])OC[C@H]3O[C@@H](N4C=NC5=C4N=CN=C5N)[C@H](O)[C@@H]3O)[C@@H](O)[C@H]2O)=C1
EC numbers: 1.14.12.9 (4-chlorophenylacetate 3,4-dioxygenase)

The same reaction in each source database:
- KEGG R03306 (4-chlorophenylacetate,NADH:oxygen oxidoreductase (3,4-hydroxylating, dechlorinating)): 4-Chlorophenylacetate + Oxygen + NADH + H+ <=> 3,4-Dihydroxyphenylacetate + Hydrochloric acid + NAD+
- MetaCyc 1.14.12.9-RXN: 4-chlorophenylacetate + NADH + dioxygen => (3,4-dihydroxyphenyl)acetate + chloride + NAD+
- Rhea 14689: 4-chlorophenylacetate + NADH + O2 = 3,4-dihydroxyphenylacetate + chloride + NAD(+)
- ModelSEED rxn06359 (4-chlorophenylacetate,NADH:oxygen oxidoreductase (3,4-hydroxylating, dechlorinating); 4-chlorophenylacetate 3,4-dioxygenase; R03306): NADH + O2 + 4-Chlorophenylacetate = NAD + Cl- + Homoprotocatechuate
